Organism: Homo sapiens
Source: DIANA-TarBase

Experimentally supported targets (116):
ACSL4, ACTB, ADAM17, ADNP2, AKAP17A, ANP32A, ARFIP1, ARID3A, ARL5B, ARL6IP1, ARPP19, ATF7IP, BBS10, BCLAF1, BMP2K, CASP2, CBY1, CD164, CDK6, CELF2, CEP70, CPEB3, CPNE8, CREB3L2, CTNNB1,
CTSC, DCP2, DESI2, DUSP5, DVL3, E2F7, EAF1, EID3, FAM219B, FAM78A, FAM8A1, FBXO21, FCRLA, FYTTD1, G3BP1, GNA13, HNRNPA0, HYCC1, IFI44L, IFT38, ITGAE, KIAA0040, KLF13, KRAS, LIG4,
LNPEP, LRP6, LSM8, LY75, MAP3K20, MEF2A, MTNAP1, MYLIP, NETO2, NIN, NUDT21, NUDT3, NUP155, OAS2, OSTM1, PARP16, PBX3, PCGF5, PCNX4, PELI1, PKN2, POLK, PPP1R15B, PRDM1, PUM2,
PURB, QNG1, RAB9A, RALGAPB, RBBP9, RDX, REEP3, REV3L, RIOK3, RMND5A, RNF125, RPRD1A, RRM2B, SCYL2, SERTAD2, SLC71A1, SOS1, SPATA13, SPATS2, STK17B, STX6, SYNCRIP, TACC1, TLCD4, TMED4,
TMEM214, TMPO, TRA2B, TRAF6, UBE2D3, UBE3A, USP12, USP4, VTA1, ZBTB34, ZC3H12C, ZC3HAV1L, ZMAT3, ZMYM5, ZNF431, ZNF611

microRNA: hsa-miR-548k
